Curated chemical-gene interactions, Comparative Toxicogenomics Database
Organism: Homo sapiens

The compound binds to protein:
- SHBG (PMID 25349334)

Compound: 3-deoxyestrone (MeSH C002006)
